Pathway figure: MicroRNA and Signal Transduction Pathways in Tumor Radiation Response
Paper: MicroRNA and Signal Transduction Pathways in Tumor Radiation Response. Luqing Zhao, et al. Cell Signal. ;25(7):1625-1634. PMC3713775, F2
Text mining of the figure suggests these Homo sapiens genes: RAD50, ATR, MRE11, MDC1, H2AX, ATM, RAD51, RAD52, BRCA2, BRCA1

Caption: When tumor cell is inflicted with ionizing radiation, the double strands of DNA are broken and the DNA damage response (DDR) pathway is further initiated. This pathway contains three major components: sensors, transducers and effectors. H2AX, MDC1, 53BP1 and MRE11-RAD50-NBS1 complex act as the core sensors and could directly bind to the damaged ends of DNA fragments to start the beginning of DDR. At the level of transducers, ATM and ATR are proximal kinases in the central of the entire DDR and could recruit multiple downstream effectors, including DNA-PK, Ku70/80, BRCA1, BRCA2, RAD51, RAD52, in order to complete two types of DNA damage repair (NHEJ and HR) processes. Meanwhile, ATM and ATR can separately interplay with Chk2 and Chk1, and activate other cell cycle regulators like CDC25, CDK, p53, p21, so as to disturb the function of cell cycle checkpoint and interfere with the G1/S and G2/M phase progression.
